Automatic matches of the figure's words to Homo sapiens gene names (unchecked): IL1B, TIRAP, MYD88, TLR4, NLRP3, CASP1, C6, MMP7, MICE

Caption: Acute cystitis is a disease caused by excessive inflammation in the urinary bladder, accompanied by pain, frequency of micturition and urgency. The molecular basis of disease is illustrated here, focusing on the host determinants of disease and especially the IL-1β response. Left panel: bacteria engage urothelial cell receptors and trigger the expression of pro-IL-1β by activating Toll-like receptor 4(TLR4) signalling through the MyD88 adaptor pathway and the transcription factor NF-κB. IL-1β is essential for disease pathogenesis, as shown by the protection from acute cystitis in Il1b−/− and Tlr4−/− mice, which lack the pro-IL-1β response to infection with uropathogenic Escherichia coli (UPEC) strains. Middle panel: bacteria activate the NLRP3 inflammasome via a second signal involving mechanisms such as ion fluxes. Activated caspase 1 (Casp-1) then cleaves pro-IL-1β to its mature and active form. The release of IL-1β triggers inflammation in the bladder and creates transient, mild disease in C57BL/6 wild-type mice. Right panel: in inflammasome-deficient mice an alternative IL-1β-processing mechanism takes over. Mice lacking the NLRP3 inflammasome owing to single gene deletions (Asc−/− or Nlrp3−/− mice) develop an IL-1β hyper-activation syndrome explained by excessive processing by matrix metalloproteinase 7 (MMP7). In addition, ASC and NLRP3 regulate the expression of the pain receptor neurokinin 1 receptor (NK1R; encoded by TACR1), by acting as transcriptional repressors of both MMP7 and TACR1. ASC and NLRP3, therefore, act as molecular gatekeepers, defining the level of transcription of the pro-inflammatory response driven by pro-IL-1β, and the pain response, driven by NK1R and substance P (SP). In Asc-deficient or Nlrp3-deficient mice, in which this gatekeeping function is lost, UPEC-infected mice develop severe acute cystitis, mediated by excessive MMP7 cleavage of pro-IL-1β and by over-production of NK1R,. ASC, apoptosis-associated speck-like protein containing a CARD; IκB, inhibitor of κB; MyD88, myeloid differentiation primary response protein 88; NF-κB, nuclear factor-κB; P, phosphate group; TIRAP, Toll/interleukin 1 receptor-domain-containing adaptor protein. Adapted from ref., CC BY 4.0 (https://creativecommons.org/licenses/by/4.0/).
Paper: Molecular determinants of disease severity in urinary tract infection. Ines Ambite, et al. Nat Rev Urol. 2021;18(8):468-486. PMC8204302, F7
Pathway figure: Host determinants of disease severity in acute cystitis; mechanism of IL-1B and SP hyperactivation
